enabled by PXA1 Scer
GO-CAM causal activity model. Organism: Saccharomyces cerevisiae S288C.

Activities:
1. ATPase-coupled transmembrane transporter activity, enabled by PXA1 [direct assay: PMID 35127709]
   occurs in: peroxisomal membrane [PMID 35127709]
   part of: ATP transport [PMID 35127709]
2. ATPase-coupled transmembrane transporter activity, enabled by PXA2 [direct assay: PMID 35127709]
   occurs in: peroxisomal membrane [PMID 35127709]
   part of: ATP transport [PMID 35127709]

Gene products: PXA1, PXA2